A KEGG ortholog group

[Pathways]
- Viral protein interaction with cytokine and cytokine receptor (map04061)
- Kaposi sarcoma-associated herpesvirus infection (map05167)
- Viral carcinogenesis (map05203)

[Networks]
- Kaposi sarcoma-associated herpesvirus (KSHV) (nt06164)
- Chemokine signaling (nt06533)
- KSHV vCCL1/2/3 to CCR signaling pathway (N00462)

[Functional classification]
- KEGG Orthology (KO) > Brite Hierarchies > Viral protein families > Viral proteins
- Viral proteins > dsDNA viruses > Kaposi's sarcoma-associated herpesvirus (Human herpesvirus 8)
- Viral network perturbations [br03223.html] > Cytokine-cytokine receptor interaction

Name of this ortholog: KSHV protein vCCL3
KEGG ortholog K21658
Symbol: K4.1

[References]
- Luttichau HR et al. Kaposi sarcoma-associated herpes virus targets the lymphotactin receptor with both a broad spectrum antagonist vCCL2 and a highly selective and potent agonist vCCL3. J Biol Chem 282:17794-805 (2007) doi:10.1074/jbc.M702001200
